Comp1FlowReaction_0 (Physiome JSim model)

MODEL NUMBER: 0237 MODEL NAME: Comp1FlowReaction SHORT DESCRIPTION: In a single compartment with flow, substrates C and D convert to each other using an equilibrium constraint. DIAGRAM:
+-----------------------------+ F*Cin --> -->F*(Cout+Dout) | C0 kc2d D0 | | C----->D | | <---- | | kd2c | | V | | instantaneously well-mixed | +-----------------------------+
DETAILED DESCRIPTION:
This is a one compartment model. F is flow, Cin is inflow concentration, Cout and Dout are outflow concentrations, V is volume, kc2d is the rate at which substance C is converted to substance D, and kd2c is the rate at which substance D is converted to substance C. C0 and D0 are the initial concentrations of C and D respectively. The amount of material in the compartment is calculated by multiplying the volume by the sum of the concentrations and also by integrating the flow multiplying the difference of what flows in minus what flows out. Statistics about this system can be calculated on either the sum of Cout plus Dout, or on either substance separately.
KEY WORDS: compartment, compartmental, one compartment, single compartment, flow, reaction, conversion, Tutorial
REFERENCES:
Jacquez JA. Compartmental Analysis in Biology and Medicine. Ann Arbor: University of Michigan Press, 1996.
REVISION HISTORY:
JSim SOFTWARE COPYRIGHT AND REQUEST FOR ACKNOWLEDGMENT OF USE:
JSim software was developed with support from NIH grants HL088516, and HL073598. Please cite these grants in any publication for which this software is used and send one reprint of published abstracts or articles to the address given below. Academic use is unrestricted. Software may be copied so long as this copyright notice is included.
Contact Information:
The National Simulation Resource, Director J. B. Bassingthwaighte, Department of Bioengineering, University of Washington, Seattle, WA 98195-5061


Rules and equations
- d(Area_out)/dt = Tout
- Tbar_in = {S2_in / Area_in if Area_in > 0; otherwise 0}
- Tbar_out = {S2_out / Area_out if Area_out > 0; otherwise 0}
- Tbar_sys = Tbar_out - Tbar_in
- kc2d = Kd * kd2c
- d(C)/dt = (F / V * (Cin - C) - kc2d * C * 60 + kd2c * D * 60) * 0.0166667
- d(D)/dt = (F / V * D * (-1) + kc2d * C * 60 - kd2c * D * 60) * 0.0166667
- Cout = C
- Dout = D
- Q = V * (C + D) * 1000
- d(Qint)/dt = F * (Cin - (Cout + Dout)) * 16.6667
- S = STATISTICS
- Tout = {Cout if S = 1 or S = 2; otherwise 0} + {Dout if S = 1 or S = 3; otherwise 0}
- d(S2_in)/dt = Cin * time
- d(S2_out)/dt = Tout * time
- d(Area_in)/dt = Cin

Parameters
V = 0.05 ml/g; F = 1 ml/(g*min); D mM; C mM; D0 = 0 mM; S2_in = 0 mM*sec^2; Kd = 1; STATISTICS = 1; C0 = 0 mM; Area_out = 0 mM*sec; Area_in = 0 mM*sec; Cin mM
S2_out = 0 mM*sec^2; Qint nanomol/g; kd2c = 0.5 sec^-1

Initial assignments
- C = C0
- D = D0
- Qint = V * (C + D) * 1000